BIK1 (SGD:S000000534)
Organism: Saccharomyces cerevisiae S288C
Type: Gene Ontology causal activity model

Annotated activities:
- BIK1 has microtubule binding [PMID 9398684]
- BIK1 acts in nuclear migration involved in conjugation with cellular fusion [PMID 16380440]
- BIK1 acts in negative regulation of microtubule polymerization [PMID 20392838]
- BIK1 acts in karyogamy involved in conjugation with cellular fusion [PMID 2277073]
- BIK1 acts in mitotic spindle elongation [PMID 7559759]
- BIK1 acts in 2-micrometer plasmid partitioning [PMID 28004422]
Other statements:
- BIK1 (located in cell cortex) [PMID 11511347]
- BIK1 (located in kinetochore) [PMID 11511347]
- BIK1 (located in mating projection tip) [PMID 16380440]
- BIK1 (located in microtubule plus-end) [PMID 20392838]
- BIK1 (located in spindle microtubule) [PMID 11511347]
- BIK1 (located in spindle pole body) [PMID 2277073]
- BIK1 (located in spindle) [PMID 2277073]